(15Z)-tetracosenoyl-CoA (Homo sapiens): relations recorded in Recon X
Pathway Commons derived these pairs by rule from the database's reactions. Any PMIDs belong to those reactions, and may not test the pair.

(15Z)-tetracosenoyl-CoA is produced from (15Z)-tetracosenoate [PMID 15292367]; Nervonyl carnitine; coenzyme A(4-) [PMID 15292367].
(15Z)-tetracosenoyl-CoA is used to produce (15Z)-tetracosenoate [PMID 15292367]; ATP(4-) [PMID 15292367]; Nervonyl carnitine; acetyl-CoA(4-) [PMID 20626744]; coenzyme A(4-) [PMID 15292367]; hydrogen peroxide [PMID 20626744].
(15Z)-tetracosenoyl-CoA reacts with (R)-carnitine; Diphosphate [PMID 15292367]; adenosine 5'-monophosphate [PMID 15292367]; coenzyme A(4-) [PMID 20626744].